A drug

## Properties
- Formula: C19H21N5O4. HCl
- Exact mass: 419.1360
- Mol weight: 419.86

## Efficacy
- Antihypertensive, alpha1-Adrenergic receptor antagonist

## Diseases
- Hypertension

## Targets
- ADRA1

## Pathways of the targets
- Neuroactive ligand-receptor interaction (hsa04080)
- Adrenergic signaling in cardiomyocytes (hsa04261)
- Vascular smooth muscle contraction (hsa04270)

## Interactions
- Transporter inhibition: SLC22A3

## Class
- Cardiovascular agent
- DG01466  Adrenergic receptor antagonist
- DG01465  alpha-Adrenergic receptor antagonist
- DG01457  alpha1-Adrenergic receptor antagonist
- DG01739  Peripherally-acting antiadrenergic
- DG03231  Antihypertensive
- Transporter inhibitor
- DG02881  SLC22A3 inhibitor

Name of this drug: Prazosin hydrochloride (JP18/USP)
KEGG drug D00609
Also called: Minipress (TN)

## Products
- PRAZOSIN (Lannett Company), PRAZOSIN HCL (Direct_Rx), PRAZOSIN HCL (Direct_Rx), PRAZOSIN HCL (Direct_Rx), PRAZOSIN HYDROCHLORIDE (A-S Medication Solutions), PRAZOSIN HYDROCHLORIDE (ANI Pharmaceuticals), PRAZOSIN HYDROCHLORIDE (ASCLEMED USA), PRAZOSIN HYDROCHLORIDE (Alembic Pharmaceuticals Limited), PRAZOSIN HYDROCHLORIDE (Alembic Pharmaceuticals), PRAZOSIN HYDROCHLORIDE (American Health Packaging), PRAZOSIN HYDROCHLORIDE (American Health Packaging), PRAZOSIN HYDROCHLORIDE (Aphena Pharma Solutions - Tennessee), PRAZOSIN HYDROCHLORIDE (Aphena Pharma Solutions - Tennessee), PRAZOSIN HYDROCHLORIDE (Aphena Pharma Solutions - Tennessee), PRAZOSIN HYDROCHLORIDE (Aphena Pharma Solutions - Tennessee), PRAZOSIN HYDROCHLORIDE (Aphena Pharma Solutions - Tennessee), PRAZOSIN HYDROCHLORIDE (Aphena Pharma Solutions - Tennessee), PRAZOSIN HYDROCHLORIDE (Aphena Pharma Solutions - Tennessee), PRAZOSIN HYDROCHLORIDE (Aurobindo Pharma Limited), PRAZOSIN HYDROCHLORIDE (Biocon Pharma), PRAZOSIN HYDROCHLORIDE (Bryant Ranch Prepack), PRAZOSIN HYDROCHLORIDE (Bryant Ranch Prepack), PRAZOSIN HYDROCHLORIDE (Bryant Ranch Prepack), PRAZOSIN HYDROCHLORIDE (Bryant Ranch Prepack), PRAZOSIN HYDROCHLORIDE (Bryant Ranch Prepack), PRAZOSIN HYDROCHLORIDE (Bryant Ranch Prepack), PRAZOSIN HYDROCHLORIDE (Bryant Ranch Prepack), PRAZOSIN HYDROCHLORIDE (Bryant Ranch Prepack), PRAZOSIN HYDROCHLORIDE (Cardinal Health 107), PRAZOSIN HYDROCHLORIDE (Cardinal Health 107), PRAZOSIN HYDROCHLORIDE (Coupler), PRAZOSIN HYDROCHLORIDE (Exelan Pharmaceuticals), PRAZOSIN HYDROCHLORIDE (Granules Pharmaceuticals), PRAZOSIN HYDROCHLORIDE (Lifestar Pharma LLC), PRAZOSIN HYDROCHLORIDE (Major Pharmaceuticals), PRAZOSIN HYDROCHLORIDE (Mylan Institutional), PRAZOSIN HYDROCHLORIDE (Mylan Pharmaceuticals), PRAZOSIN HYDROCHLORIDE (NCS HealthCare of KY), PRAZOSIN HYDROCHLORIDE (Novadoz Pharmaceuticals LLC), PRAZOSIN HYDROCHLORIDE (NuCare Pharmaceuticals), PRAZOSIN HYDROCHLORIDE (PD-Rx Pharmaceuticals), PRAZOSIN HYDROCHLORIDE (PD-Rx Pharmaceuticals), PRAZOSIN HYDROCHLORIDE (PD-Rx Pharmaceuticals), PRAZOSIN HYDROCHLORIDE (Prasco Laboratories), PRAZOSIN HYDROCHLORIDE (Preferred Pharmaceuticals), PRAZOSIN HYDROCHLORIDE (Preferred Pharmaceuticals), PRAZOSIN HYDROCHLORIDE (Preferred Pharmaceuticals), PRAZOSIN HYDROCHLORIDE (Preferred Pharmaceuticals), PRAZOSIN HYDROCHLORIDE (Proficient Rx LP), PRAZOSIN HYDROCHLORIDE (Proficient Rx LP), PRAZOSIN HYDROCHLORIDE (Proficient Rx LP), PRAZOSIN HYDROCHLORIDE (REMEDYREPACK), PRAZOSIN HYDROCHLORIDE (REMEDYREPACK), PRAZOSIN HYDROCHLORIDE (REMEDYREPACK), PRAZOSIN HYDROCHLORIDE (REMEDYREPACK), PRAZOSIN HYDROCHLORIDE (REMEDYREPACK), PRAZOSIN HYDROCHLORIDE (REMEDYREPACK), PRAZOSIN HYDROCHLORIDE (REMEDYREPACK), PRAZOSIN HYDROCHLORIDE (REMEDYREPACK), PRAZOSIN HYDROCHLORIDE (REMEDYREPACK), PRAZOSIN HYDROCHLORIDE (REMEDYREPACK), PRAZOSIN HYDROCHLORIDE (REMEDYREPACK), PRAZOSIN HYDROCHLORIDE (ST. MARY'S MEDICAL PARK PHARMACY), PRAZOSIN HYDROCHLORIDE (ST. MARY'S MEDICAL PARK PHARMACY), PRAZOSIN HYDROCHLORIDE (Teva Pharmaceuticals USA)

## Classification
- Anatomical Therapeutic Chemical (ATC) classification > C CARDIOVASCULAR SYSTEM > C02 ANTIHYPERTENSIVES > C02C ANTIADRENERGIC AGENTS, PERIPHERALLY ACTING > C02CA Alpha-adrenoreceptor antagonists > C02CA01 Prazosin
- USP drug classification > Cardiovascular Agents > Alpha-adrenergic Blocking Agents > Prazosin
- Therapeutic category of drugs in Japan > 2  Agents affecting individual organs > 21  Cardiovascular agents > 214  Antihypertensives > 2149  Others
- Drug groups > Cardiovascular agent > DG01466  Adrenergic receptor antagonist > DG01465  alpha-Adrenergic receptor antagonist > DG01457  alpha1-Adrenergic receptor antagonist > DG00253  Prazosin
- Drug groups > Cardiovascular agent > DG01739  Peripherally-acting antiadrenergic > DG00253  Prazosin
- Drug groups > Cardiovascular agent > DG03231  Antihypertensive > DG00253  Prazosin
- Drug groups > Transporter inhibitor > DG02881  SLC22A3 inhibitor > DG00253  Prazosin
- Drug classes > Cardiovascular agent > DG03231  Antihypertensive
- Target-based classification of drugs > G Protein-coupled receptors > Rhodopsin family > Adrenaline > ADRA1
- Drugs listed in the Japanese Pharmacopoeia > Chemicals
- Drug metabolizing enzymes and transporters [br08309.html] > Drug transporters

## Comment
- Prazosin derivative
- Therapeutic category: 2149
- ATC code: C02CA01
- Chemical structure group: DG00253
- Product (DG00253): D00609<JP/US>

## Cross-references
- CAS: 19237-84-4
- PubChem: 7847675
- ChEBI: 8365
- LigandBox: D00609
- NIKKAJI: J246.878F
